MNXR164363: reaction in the MetaNetX namespace

Reaction: a 2,3-dihydroxybenzoyl-[aryl-carrier protein] (MNXM1089652) + an L-cysteinyl-[L-cysteinyl-carrier protein] (MNXM1089723) = an aryl-carrier protein (MNXM1089678) + H(+) (MNXM1) + a 2,3-dihydroxybenzoyl-L-cysteinyl-[L-cysteinyl-carrier protein] (MNXM743863)
Mass and charge balanced.
EC numbers: 2.3.1

The same reaction in each source database:
- MetaCyc RXN-19495: a 2,3-dihydroxybenzoyl-[aryl-carrier protein] + an L-cysteinyl-[L-cysteinyl-carrier protein] => a 2,3-dihydroxybenzoyl-L-cysteinyl-[L-cysteinyl-carrier protein] + an aryl-carrier protein + H+
